2-epi-5-epi-valiolone synthase
KEGG ortholog K19969
Symbol: acbC, salQ, valA, cetA
EC: 4.2.3.152

## Reactions catalysed
  alpha-D-Sedoheptulopyranose 7-phosphate <=> 2-epi-5-epi-Valiolone + Orthophosphate (R10937)

## Pathways
  Acarbose and validamycin biosynthesis (map00525)
  Metabolic pathways (map01100)
  Biosynthesis of secondary metabolites (map01110)

## Modules
  Acarbose biosynthesis, sedoheptulopyranose-7P => acarbose (M00814)
  Validamycin A biosynthesis, sedoheptulopyranose-7P => validamycin A (M00815)

## Functional classification
  Enzymes > 4. Lyases > 4.2  Carbon-oxygen lyases > 4.2.3  Acting on phosphates > 4.2.3.152  2-epi-5-epi-valiolone synthase

## Genes in model organisms
  Danio rerio (zebrafish): eevs

## References
  Stratmann A et al. The AcbC protein from Actinoplanes species is a C7-cyclitol synthase related to 3-dehydroquinate synthases and is involved in the biosynthesis of the alpha-glucosidase inhibitor acarbose. J Biol Chem 274:10889-96 (1999) doi:10.1074/jbc.274.16.10889
  Choi WS et al. Genetic organization of the putative salbostatin biosynthetic gene cluster including the 2-epi-5-epi-valiolone synthase gene in Streptomyces albus ATCC 21838. Appl Microbiol Biotechnol 80:637-45 (2008) doi:10.1007/s00253-008-1591-2
  Kean KM et al. Structure of a sedoheptulose 7-phosphate cyclase: ValA from Streptomyces hygroscopicus. Biochemistry 53:4250-60 (2014) doi:10.1021/bi5003508
  Wu X et al. Biosynthetic gene cluster of cetoniacytone A, an unusual aminocyclitol from the endosymbiotic Bacterium Actinomyces sp. Lu 9419. Chembiochem 10:304-14 (2009) doi:10.1002/cbic.200800527
